Tekt3 (MGI:MGI:1918312)
GO-CAM causal activity model. Organism: Mus musculus.

Other statements:
- Tekt3 (located in cytoplasm (part of testis)) [PMID 17662146]